# 3'-(beta-D-Glucopyranosyl)-2'-hydroxy-beta-oxodihydrochalcone
KEGG compound C22067

Reactions
- UDP-glucose + 2'-Hydroxy-beta-oxodihydrochalcone <=> UDP + 3'-(beta-D-Glucopyranosyl)-2'-hydroxy-beta-oxodihydrochalcone (R12290, EC 2.4.1.360)
